MNXR195646: 4-hydroxycinnamyl aldehyde:NADP+ oxidoreductase (CoA-hydroxycinnamoylating)

Reaction: (E)-4-coumaroyl-CoA (MNXM1363816) + H(+) (MNXM1) + NADPH (MNXM738702) = (E)-4-coumaraldehyde (MNXM4534) + NADP(+) (MNXM5) + CoA (MNXM727276)
Mass and charge balanced.
Compounds:
- (E)-4-coumaroyl-CoA (MNXM1363816; chebi:85008), C30H38N7O18P3S, charge -4, SMILES CC(C)(COP(=O)([O-])OP(=O)([O-])OC[C@H]1O[C@@H](N2C=NC3=C2N=CN=C3N)[C@H](O)[C@@H]1OP(=O)([O-])[O-])[C@@H](O)C(=O)NCCC(=O)NCCSC(=O)/C=C/C1=CC=C(O)C=C1
- H(+) (MNXM1; mnx:PROTON), H, charge 1, SMILES [H+]
- NADPH (MNXM738702; chebi:57783), C21H26N7O17P3, charge -4, SMILES NC(=O)C1=CN([C@@H]2O[C@H](COP(=O)([O-])OP(=O)([O-])OC[C@H]3O[C@@H](N4C=NC5=C4N=CN=C5N)[C@H](OP(=O)([O-])[O-])[C@@H]3O)[C@@H](O)[C@H]2O)C=CC1
- (E)-4-coumaraldehyde (MNXM4534; chebi:28353), C9H8O2, charge 0, SMILES O=C/C=C/C1=CC=C(O)C=C1
- NADP(+) (MNXM5; chebi:58349), C21H25N7O17P3, charge -3, SMILES NC(=O)C1=CC=C[N+]([C@@H]2O[C@H](COP(=O)([O-])OP(=O)([O-])OC[C@H]3O[C@@H](N4C=NC5=C4N=CN=C5N)[C@H](OP(=O)([O-])[O-])[C@@H]3O)[C@@H](O)[C@H]2O)=C1
- CoA (MNXM727276; chebi:57287), C21H32N7O16P3S, charge -4, SMILES CC(C)(COP(=O)([O-])OP(=O)([O-])OC[C@H]1O[C@@H](N2C=NC3=C2N=CN=C3N)[C@H](O)[C@@H]1OP(=O)([O-])[O-])[C@@H](O)C(=O)NCCC(=O)NCCS
EC numbers: 1.2.1.44 (cinnamoyl-CoA reductase)

The same reaction in each source database:
- KEGG R01615 (4-hydroxycinnamyl aldehyde:NADP+ oxidoreductase (CoA-hydroxycinnamoylating)): 4-Hydroxycinnamyl aldehyde + CoA + NADP+ <=> p-Coumaroyl-CoA + NADPH + H+
- MetaCyc RXN-1101: (E)-4-coumaroyl-CoA + NADPH + H+ => 4-coumaraldehyde + coenzyme A + NADP+
- Rhea 64652: (E)-4-coumaraldehyde + NADP(+) + CoA = (E)-4-coumaroyl-CoA + NADPH + H(+)
- ModelSEED rxn01181 (4-Hydroxycinnamyl aldehyde:NADP+ oxidoreductase (CoA-hydroxycinnamoylating); 4-Hydroxycinnamyl aldehyde:NADP+ oxidoreductase; 4-Hydroxycinnamyl aldehyde:NADP+ oxidoreductase (CoA-cinnamoylating); R01615): NADPH + H+ + 4-Coumaroyl-CoA = NADP + CoA + p-Coumaraldehyde
- ModelSEED rxn32686 (4-Hydroxycinnamyl aldehyde:NADP+ oxidoreductase; 4-Hydroxycinnamyl aldehyde:NADP+ oxidoreductase (CoA-cinnamoylating); 4-Hydroxycinnamyl aldehyde:NADP+ oxidoreductase (CoA-hydroxycinnamoylating); rxn1065_m): NADPH + H+ + 4-Coumaroyl-CoA = NADP + CoA + p-Coumaraldehyde
- ModelSEED rxn32687 (4-Hydroxycinnamyl aldehyde:NADP+ oxidoreductase; 4-Hydroxycinnamyl aldehyde:NADP+ oxidoreductase (CoA-cinnamoylating); 4-Hydroxycinnamyl aldehyde:NADP+ oxidoreductase (CoA-hydroxycinnamoylating); rxn1065_r): NADPH + H+ + 4-Coumaroyl-CoA = NADP + CoA + p-Coumaraldehyde
- ModelSEED rxn32688 (4-Hydroxycinnamyl aldehyde:NADP+ oxidoreductase; 4-Hydroxycinnamyl aldehyde:NADP+ oxidoreductase (CoA-cinnamoylating); 4-Hydroxycinnamyl aldehyde:NADP+ oxidoreductase (CoA-hydroxycinnamoylating); rxn1065_x): NADPH + H+ + 4-Coumaroyl-CoA = NADP + CoA + p-Coumaraldehyde
